Pathway: gluconeogenesis
Organism: Geobacillus stearothermophilus (Bacillus stearothermophilus)

Class: Carbohydrate biosynthesis

Member: Glucose-6-phosphate isomerase 1, gene pgi1, UniProt P13375, EC 5.3.1.9
  alpha-D-glucose 6-phosphate = beta-D-fructose 6-phosphate [RHEA:11816]
  Location: Cytoplasm
  Function: Catalyzes the reversible isomerization of glucose-6-phosphate to fructose-6-phosphate.
  Evidence for the pathway: by sequence model
Member: Glucose-6-phosphate isomerase 2, gene pgi2, UniProt P13376, EC 5.3.1.9
  alpha-D-glucose 6-phosphate = beta-D-fructose 6-phosphate [RHEA:11816]
  Location: Cytoplasm
  Function: Catalyzes the reversible isomerization of glucose-6-phosphate to fructose-6-phosphate.
  Evidence for the pathway: by sequence model
Member: Triosephosphate isomerase, gene tpiA, UniProt P00943, EC 5.3.1.1
  D-glyceraldehyde 3-phosphate = dihydroxyacetone phosphate [RHEA:18585]
  Location: Cytoplasm
  Function: Involved in the gluconeogenesis. Catalyzes stereospecifically the conversion of dihydroxyacetone phosphate (DHAP) to D-glyceraldehyde-3-phosphate (G3P).
  Evidence for the pathway: by sequence model
